Pathway figure: Links between ER stress and autophagy in plants
Paper: Links between ER stress and autophagy in plants. Yunting Pu, et al. Plant Signal Behav. 2013 Jun 1;8(6):e24297. PMC3907440, F1

Caption: Figure 1. Autophagy and ER stress regulation pathways in plants. A general schematic of autophagy and the UPR under ER stress is shown. ER stress is caused by disturbance of protein folding, and two branches of the UPR are induced by unfolded or misfolded protein aggregates in the ER lumen. The first pathway starts when BIP recognizes and binds to unfolded or misfolded proteins, which activates bZIP17 or bZIP28 to translocate to the Golgi and be cleaved by S2P. The cleaved bZIP17 or bZIP28 enters the nucleus and initiates ER stress response gene transcription. The second pathway begins with oligomerization of IRE1 and its binding to unfolded or misfolded protein. The activated IRE1 splices bZIP60 mRNA. Spliced bZIP60 mRNA is translated and enters the nucleus to begin transcription of ER stress response genes. IRE1b is also required for autophagy induction, although how it is involve in the activation process is still unknown. ATG8 is a key protein for autophagosome formation, and is also used as a marker to monitor autophagy. Autophagosomes then carry cargo to the vacuole where the outer membrane fuses with the vacuole membrane, and the inner membrane and cargo are degraded in the vacuole. Breakdown products are exported into the cytosol for reuse. bZIP17/28c, cleaved form of bZIP17 or bZIP28; bZIP60s, translated protein from IRE1-spliced bZIP60; R, ribonuclease domain of IRE1; K, kinase domain of IRE1; S2P, golgi-associated site 2 protease.
